Pathway figure: Representation of the structure of meningococcal LPS oligosaccharides of immunotypes L1 to L9
Paper: Conservation and Accessibility of an Inner Core Lipopolysaccharide Epitope of Neisseria meningitidis. Joyce S. Plested, et al. Infect Immun. 1999 Oct;67(10):5417-5426. PMC96899, F1

Caption: Representation of the structure of meningococcal LPS oligosaccharides of immunotypes L1 to L9. Immunotypes are indicated to the extreme left. The vertical line marks the junction between the inner core structures to the right and outer core structures to the left. The epitope recognized by MAb B5 is indicated in boldface (MAb B5 positive). Arabic numerals indicate the linkage between sugars or amino sugars. Alpha and beta indicate the carbon 1 linkage at the nonreducing end of the sugar. Genes for incorporating each of the key sugars or amino sugars into the LPS oligosaccharide in the biosynthetic pathway are indicated with arrows indicating where in the pathway the gene product is required. Abbreviations: Kdo, 2-keto-2-deoxyoctulosonic acid; Gal, galactose: GlcNAc, N-acetylglucosamine; Glu, glucose; Hep, heptose. Immunotype L5 has no PEtn on the second heptose. The gene that adds the glucose to the second heptose (lgtG) is phase variable.
